Organism: Homo sapiens

Regulation collected from pathway and interaction resources:
E2F1 (Transcription factor E2F1) induces transcription of [this gene product] [TransmiR; PMID 20404092, 21454377, 27356624]
MYC (Myc proto-oncogene protein) represses transcription of [this gene product] [TransmiR; PMID 18066065, 19211792, 24704828]
E2F3 (Transcription factor E2F3) induces transcription of [this gene product] [TransmiR; PMID 20404092]
E2F7 (Transcription factor E2F7) represses transcription of [this gene product] [TransmiR; PMID 26397135]
KLF4 (Krueppel-like factor 4) induces transcription of [this gene product] [TransmiR; PMID 23867820]
MAX (Protein max) represses transcription of [this gene product] [TransmiR; PMID 24704828]
MYB (Transcriptional activator Myb) induces transcription of [this gene product] [TransmiR; PMID 18818396]
PAX5 (Paired box protein Pax-5) represses transcription of [this gene product] [TransmiR; PMID 23995789]
PRKCA (Protein kinase C alpha type) represses transcription of [this gene product] [TransmiR; PMID 19117988]
REPIN1 (DNA-binding protein REPIN1) represses transcription of [this gene product] [TransmiR; PMID 24285725]
STAT3 (Signal transducer and activator of transcription 3) induces transcription of [this gene product] [TransmiR; PMID 23725032]
STAT5A (Signal transducer and activator of transcription 5A) represses transcription of [this gene product] [TransmiR; PMID 20008792]
TP53 (Cellular tumor antigen p53) induces transcription of [this gene product] [TransmiR; PMID 21205967]

Target: hsa-miR-15a-3p
Identifier: MIMAT0004488